Reaction: L-leucine [side 1] + L-tryptophan [side 2] = L-leucine [side 2] + L-tryptophan [side 1]
Mass and charge balanced. Transport between compartments.
Compounds:
- L-leucine (MNXM1106761; chebi:57427), C6H13NO2, charge 0, SMILES CC(C)C[C@H]([NH3+])C(=O)[O-]
- L-tryptophan (MNXM741553; chebi:57912), C11H12N2O2, charge 0, SMILES [NH3+][C@@H](CC1=CNC2=C1C=CC=C2)C(=O)[O-]

The same reaction in each source database:
- BiGG: L-Tryptophan [cytosol] + L-Leucine [extracellular] = L-Leucine [cytosol] + L-Tryptophan [extracellular]
- VMH: L-leucine [cytosol] + L-tryptophan [extracellular] => L-leucine [extracellular] + L-tryptophan [cytosol]

Names: Amino Acid-Polyamine-Organocation (APC)
EC numbers: 2.A.3.8.1
Source identifiers: BiGG r1611, VMH r1611
MetaNetX MNXR105564
